Selenocysteinyl-tRNA(Sec) biosynthesis in Xanthomonas euvesicatoria pv. vesicatoria (strain 85-10) (Xanthomonas campestris pv. vesicatoria)

Class: Aminoacyl-tRNA biosynthesis

Sub-pathway: L-seryl-tRNA(Sec) from L-serine and tRNA(Sec)
Step 1 of 1: Serine--tRNA ligase, gene serS (XCV1694), UniProt Q3BUY8, EC 6.1.1.11
  tRNA(Ser) + L-serine + ATP = L-seryl-tRNA(Ser) + AMP + diphosphate + H(+) [RHEA:12292]
  tRNA(Sec) + L-serine + ATP = L-seryl-tRNA(Sec) + AMP + diphosphate + H(+) [RHEA:42580]
  Location: Cytoplasm
  Function: Catalyzes the attachment of serine to tRNA(Ser). Is also able to aminoacylate tRNA(Sec) with serine, to form the misacylated tRNA L-seryl-tRNA(Sec), which will be further converted into selenocysteinyl-tRNA(Sec).
  Evidence for the pathway: by sequence model
